# birA regulon

Organism: Bacillus subtilis 168
Source: CoryneRegNet 7

Targets (1):
Operon starting at BSU_30240
  - bioW (BSU_30240), 6-carboxyhexanoate-CoA ligase (pimeloyl-CoA synthase): site CTAATTGTTAACCTTTGAATATAATTGGTTAACAATTTAG, experimental (DBTBS), PMID 8763940, 8892842

Regulator gene: BSU_22440, biotin acetyl-CoA-carboxylase ligase and biotin regulon repressor (BirA-biotinoyl-5'-AMP)
